two-component system, OmpR family, sensor kinase Ihk
KEGG ortholog K18986
Symbol: ihk
EC: 2.7.13.3

## Pathways
- Two-component system (map02020)

## Functional classification
- KEGG Orthology (KO) > Brite Hierarchies > Protein families: metabolism > Protein kinases
- KEGG Orthology (KO) > Brite Hierarchies > Protein families: signaling and cellular processes > Two-component system
- Enzymes > 2. Transferases > 2.7  Transferring phosphorus-containing groups > 2.7.13  Protein-histidine kinases > 2.7.13.3  histidine kinase
- Protein kinases > Histidine kinases > OmpR family
- Two-component system > OmpR family > Ihk-Irr (virulence regulation)

## Cross-references
- COG: COG0642
- GO: 0000155

## References
- Voyich JM et al. Genome-wide protective response used by group A Streptococcus to evade destruction by human polymorphonuclear leukocytes. Proc Natl Acad Sci U S A 100:1996-2001 (2003) doi:10.1073/pnas.0337370100
- Han H et al. The two-component system Ihk/Irr contributes to the virulence of Streptococcus suis serotype 2 strain 05ZYH33 through alteration of the bacterial cell metabolism. Microbiology 158:1852-66 (2012) doi:10.1099/mic.0.057448-0
